Glycerophospholipid metabolism in Staphylococcus epidermidis (strain ATCC 12228 / FDA PCI 1200)

Class: Membrane lipid metabolism

Member: Glycerol-3-phosphate dehydrogenase [NAD(P)+], gene gpsA (SE_1162/SE_1161), UniProt Q8CP63, EC 1.1.1.94
  dihydroxyacetone phosphate + NADH + H(+) => sn-glycerol 3-phosphate + NAD(+) [RHEA:11092]
  dihydroxyacetone phosphate + NADPH + H(+) => sn-glycerol 3-phosphate + NADP(+) [RHEA:11096]
  Location: Cytoplasm
  Evidence for the pathway: by sequence model
Member: Heptaprenylglyceryl phosphate synthase, gene pcrB (SE_1591), UniProt Q8CRT8, EC 2.5.1.n9
  sn-glycerol 1-phosphate + all-trans-heptaprenyl diphosphate = 3-heptaprenyl-sn-glycero-1-phosphate + diphosphate [RHEA:33495]
  Cofactors: Mg(2+)
  Evidence for the pathway: by sequence model
